Pathway: glycolysis
Organism: Burkholderia lata (strain ATCC 17760 / DSM 23089 / LMG 22485 / NCIMB 9086 / R18194 / 383)

Class: Carbohydrate degradation

Sub-pathway: D-glyceraldehyde 3-phosphate and glycerone phosphate from D-glucose
Step 2 of 4: Glucose-6-phosphate isomerase, gene pgi (Bcep18194_A5218), UniProt Q39FF4, EC 5.3.1.9
  alpha-D-glucose 6-phosphate = beta-D-fructose 6-phosphate [RHEA:11816]
  Location: Cytoplasm
  Function: Catalyzes the reversible isomerization of glucose-6-phosphate to fructose-6-phosphate.
  Evidence for the pathway: by sequence model

Sub-pathway: pyruvate from D-glyceraldehyde 3-phosphate
Step 3 of 5: 2,3-bisphosphoglycerate-dependent phosphoglycerate mutase, gene gpmA (Bcep18194_A6186), UniProt Q39CN6, EC 5.4.2.11
  (2R)-2-phosphoglycerate = (2R)-3-phosphoglycerate [RHEA:15901]
  Evidence for the pathway: by sequence model
Step 4 of 5: Enolase, gene eno (Bcep18194_A5413), UniProt Q39EV9, EC 4.2.1.11
  (2R)-2-phosphoglycerate = phosphoenolpyruvate + H2O [RHEA:10164]
  Cofactors: Mg(2+)
  Location: Cytoplasm. Secreted. Cell surface
  Evidence for the pathway: by sequence model
